The Organoplatinum Compound (Anion-Tuneable Uphill Hydroxide Transporter) (OPC-T) Family (TC 2.B.68)

Transporter Classification Database family. Class 2: Electrochemical Potential-driven Transporters; subclass 2.B: Nonribosomally synthesized porters.

The Organoplatinum Compound (Anion-Tuneable Uphill Hydroxide Transporter) (OPC-T) Family A transport process fuelled by organometallic compounds creates a pH gradient (Chen et al. 2022). The hydrolysis reaction of Pt(II) complexes results in the formation of aqua complexes that established rapid transmembrane movement ('flip-flop') of neutral Pt-OH species, leading to protonation of the OH group in the inner leaflet, generating OH- ions, and thus increasing the pH in the intravesicular solution. The organoplatinum complex effectively transports bound hydroxide ions across the membrane in a neutral complex. The initial net flow of the Pt(II) complex into the vesicles generates a positive electric potential that can further drive uphill transport because the electric potential is opposed to the chemical potential of OH-. The OH- ions equilibrate with this transmembrane electric potential but cannot remove it due to the relatively low permeability of the charged species. As a result, effective hydroxide transport against its concentration gradient can be achieved, and multiple additions can continuously drive the generation of OH(-) against its concentration gradient up to deltapH>2. The external addition of different anions can control the generation of OH- depending on their anion binding affinities. When anions displayed very high binding affinities towards Pt(II) compounds, such as halides, the external anions could dissipate the pH gradient. In contrast, a further pH increase was observed for weak binding anions, such as sulfate, due to the increase of the positive electric potential (Chen et al. 2022).